MNXR155168: Transport (ATP-Dependent) into Extracellular Space

Reaction: H(+) [side 1] + 15-deoxy-Delta(12,14)-prostaglandin J2 [side 2] + ADP [side 1] + phosphate [side 1] = 15-deoxy-Delta(12,14)-prostaglandin J2 [side 1] + ATP [side 1] + H2O [side 1]
Mass and charge balanced. Transport between compartments.
Compounds:
- H(+) (MNXM1; mnx:PROTON), H, charge 1, SMILES [H+]
- 15-deoxy-Delta(12,14)-prostaglandin J2 (MNXM33413; chebi:85236), C20H27O3, charge -1, SMILES CCCCC/C=C/C=C1/C(=O)C=C[C@@H]1C/C=C\CCCC(=O)[O-]
- ADP (MNXM40333; chebi:456216), C10H12N5O10P2, charge -3, SMILES NC1=NC=NC2=C1N=CN2[C@@H]1O[C@H](COP(=O)([O-])OP(=O)([O-])[O-])[C@@H](O)[C@H]1O
- phosphate (MNXM9; chebi:43474), HO4P, charge -2, SMILES [H]OP(=O)([O-])[O-]
- ATP (MNXM3; chebi:30616), C10H12N5O13P3, charge -4, SMILES NC1=NC=NC2=C1N=CN2[C@@H]1O[C@H](COP(=O)([O-])OP(=O)([O-])OP(=O)([O-])[O-])[C@@H](O)[C@H]1O
- H2O (WATER; mnx:WATER), H2O, charge 0, SMILES [H]O[H]

The same reaction in each source database:
- BiGG CE4877te (Transport (ATP-Dependent) into Extracellular Space): ADP C10H12N5O10P2 [cytosol] + H+ [cytosol] + Phosphate [cytosol] + 15-deoxy-prostaglandin J2 [extracellular] = ATP C10H12N5O13P3 [cytosol] + H2O H2O [cytosol] + 15-deoxy-prostaglandin J2 [cytosol]
- VMH CE4877te: Water [cytosol] + ATP [cytosol] + 15-deoxy-prostaglandin J2 [cytosol] => h [cytosol] + ADP [cytosol] + hydrogenphosphate [cytosol] + 15-deoxy-prostaglandin J2 [extracellular]
